ATF1 (activating transcription factor 1)
Signalling relations curated in SPIKE. Organism: Homo sapiens.

- Upstream: CK2 inhibits (-) ATF1 by phosphorylation [Shanware 2010, PMID 20730097]
- Upstream: ATM inhibits (-) ATF1 by phosphorylation [Shanware 2010, PMID 20730097]
- Upstream: CK1 inhibits (-) ATF1 by phosphorylation [Shanware 2010, PMID 20730097]
- Upstream: ATR regulates (effect not stated) ATF1 by phosphorylation. QIN [Mu 2007, PMID 17478428]
- Upstream: RPS6KA5 activates (+) ATF1 by phosphorylation [Gupta 2002, PMID 12414794]
- Downstream: ATF1 activates (+) IL10 by transcription regulation [Saraiva 2010, PMID 20154735]
- Downstream: ATF1 activates (+) ATM by transcription regulation [Jishage 2003, PMID 12527906]
- Downstream: ATF1 activates (+) SH3RF1 by transcription regulation [Jishage 2003, PMID 12527906]
- Downstream: ATF1 activates (+) DRC2 by transcription regulation [Jishage 2003, PMID 12527906]
- Downstream: ATF1 activates (+) NKX6-1 by transcription regulation [Jishage 2003, PMID 12527906]
- Downstream: ATF1 activates (+) ARNT2 by transcription regulation [Jishage 2003, PMID 12527906]
- Downstream: ATF1 activates (+) GOLPH3 by transcription regulation [Jishage 2003, PMID 12527906]
- Interacts with: BRCA1 (IP) [PMID 16713569]; EDF1 (Y2H) [PMID 17145710]; HNF1B [PMID 9671480]